1-14:0-2-lysophosphatidylcholine (cpd35523) in ModelSEED biochemistry

formula C22H46NO7P, charge 0, mass 467.582; SMILES CCCCCCCCCCCCCC(=O)OC[C@@H](O)COP(=O)([O-])OCC[N+](C)(C)C; InChIKey VXUOFDJKYGDUJI-OAQYLSRUSA-N

Synonyms: (2R)-2-hydroxy-3-(tetradecanoyloxy)propyl 2-(trimethylammonio)ethyl phosphate; 1-C14:0-lysophosphatidylcholine betaine; 1-myristoyl-sn-glycero-3-phosphocholine; 1-myristoyl-glycero-3-phosphocholine; 1-myristoyl-sn-glycero-3-phosphocholine betaine; 1-myristoylglycerophosphocholine; 1-tetradecanoyl-sn-glycero-3-phosphocholine; 1-tetradecanoyl-sn-glycero-3-phosphocholine betaine

MetaCyc CPD-20403; ChEBI 64489

Formed in:
- H2O + 1-tetradecanoyl-2-(9Z,12Z-octadecadienoyl)-sn-glycero-3-phosphocholine => H+ + Linoleate + 1-14:0-2-lysophosphatidylcholine (rxn53692)
- H2O + dimyristoylphosphatidylcholine => H+ + Myristic acid + 1-14:0-2-lysophosphatidylcholine (rxn53704)
Consumed in:
- Palmitoyl-CoA + 1-14:0-2-lysophosphatidylcholine <=> CoA + 1-tetradecanoyl-2-hexadecanoyl-sn-glycero-3-phosphocholine (rxn50697)
- H2O + 1-14:0-2-lysophosphatidylcholine => H+ + Choline + 1-tetradecanoyl-sn-glycerol 3-phosphate (rxn50918)
- H2O + 1-14:0-2-lysophosphatidylcholine => H+ + Phosphocholine + 1-monomyristin (rxn51293)
- 1-14:0-2-lysophosphatidylcholine <=> Choline + 1-tetradecanoyl-sn-glycero-2,3-cyclic phosphate (rxn54896)
- 1,2-(9Z,12Z-octadecadienoyl)-sn-glycero-3-phosphocholine + 1-14:0-2-lysophosphatidylcholine <=> 1-Linoleoylglycerophosphocholine + 1-tetradecanoyl-2-(9Z,12Z-octadecadienoyl)-sn-glycero-3-phosphocholine (rxn56315)
- 1-14:0-2-lysophosphatidylcholine + 1',3'-bis-[1,2-di-(9Z,12Z-octadecadienoyl)-sn-glycero-3-phospho]-glycerol <=> 1'-[1,2-di-(9Z,12Z-octadecadienoyl)-sn-glycero-3-phospho]-3'-[1-(9Z,12Z-octadecadienoyl)-sn-glycero-3-phospho]-glycerol + 1-tetradecanoyl-2-(9Z,12Z-octadecadienoyl)-sn-glycero-3-phosphocholine (rxn56327)
- 1,2-(9Z,12Z,15Z-octadecatrienoyl)-sn-glycero-3-phosphocholine + 1-14:0-2-lysophosphatidylcholine <=> 1-(9Z,12Z,15Z-octadecatrienoyl)-sn-glycero-3-phosphocholine + 1-tetradecanoyl-2-(9Z,12Z,15Z-octadecatrienoyl)-sn-glycero-3-phosphocholine (rxn56330)
- 1,2-(9Z,12Z-octadecadienoyl)-sn-glycero-3-phosphoethanolamine + 1-14:0-2-lysophosphatidylcholine <=> 1-(9Z,12Z-octadecadienoyl)-sn-glycero-3-phosphoethanolamine + 1-tetradecanoyl-2-(9Z,12Z-octadecadienoyl)-sn-glycero-3-phosphocholine (rxn56351)